Regulon: NanR regulon
Organism: Bacteroides eggerthii DSM 20697
Source: RegPrecise 3
Regulator type: Transcription factor
Regulation mode: repressor
Size: 12 genes in 4 operons
Method: comparative genomics reconstruction; positions are relative to the first gene's start codon
Biological process: Sialic acid utilization; N-acetylglucosamine utilization
Effector: N-acetylglucosamine; N-acetylneuraminic acid
Regulator family: ROK
Regulator locus tag: BACEGG_02291
Regulog: NanR - Bacteroidaceae

Regulated operons:
- nanR. Site: TAATTAATAAATTATTTTATTAT at -58 (score 6.2). Genes: nanR (BACEGG_02291): Putative N-acetylglucosamine repressor of sialic acid catabolism, ROK family.
- nanT-II-nanA-nanE-II-susC_Nan-1-susD_Nan-1-GH43. Site: TTAATAAAATAATTTATTAAATA at -85 (score 6). Genes: nanT-II (BACEGG_02293): Predicted N-acetyl-neuraminate transporter, MFS family; nanA (BACEGG_02294): N-acetylneuraminate lyase (EC 4.1.3.3); nanE-II (BACEGG_02295): N-acetylmannosamine 2-epimerase; susC_Nan-1 (BACEGG_02296): TonB-dependent outer membrane transporter of sialic acid oligomers; susD_Nan-1 (BACEGG_02297): Outer membrane polysaccharide binding protein for sialic acid oligomers; GH43 (BACEGG_02298): Glycosyl hydrolase family 43, five-bladed beta-propellor domain.
- PF04074. Site: ATAATAAAATAATTTATTAATTA at -94 (score 6.2). Genes: PF04074 (BACEGG_02292): Conserved hypothetical protein, PF04074 family.
- exbB-BACEGG_00310-exbD-exbD2. Site: ATAATAAGTAATTTAATTAATTA at -44 (score 5.5). Genes: exbB (BACEGG_00309): Outer membrane transport system, transport protein ExbB; BACEGG_00310: hypothetical protein; exbD (BACEGG_00311): Outer membrane transport system, transport protein ExbD; exbD2 (BACEGG_00312): Outer membrane transport system, transport protein ExbD.
